# Xylem, ears

Organism: Zea mays
Source: GreenCells
Tissue: ears

Published markers (6):
- Zm00001d002673:  -; https://doi.org/10.1016/j.devcel.2020.12.015
- Zm00001d047878:  -; https://doi.org/10.1016/j.devcel.2020.12.015
- Zm00001d050394:  -; https://doi.org/10.1016/j.devcel.2020.12.015
- Zm00001d028504:  -; https://doi.org/10.1016/j.devcel.2020.12.015
- Zm00001d023931:  -; https://doi.org/10.1016/j.devcel.2020.12.015
- Zm00001d049916:  -; https://doi.org/10.1016/j.devcel.2020.12.015
